Relations of Homo sapiens LINC00967 in Comparative Toxicogenomics Database, through Pathway Commons

LINC00967 is affected by leflunomide [PMID 28988120].